Regulon: BirA regulon
Species: Vibrio parahaemolyticus RIMD 2210633
Database: RegPrecise 3
Biological process: Biotin biosynthesis
Effector: Biotin
Regulator family: BirA
Regulator locus tag: VP2931
Regulog: BirA - Vibrionales
Regulator type: Transcription factor
Regulation mode: repressor
Size: 5 genes in 2 operons
Method: comparative genomics reconstruction; positions are relative to the first gene's start codon

Regulated operons:
- bioB-bioF-bioC-bioD. Site: ATGTAAACT-(16)-TGTTGACAG at -90 (score 7.8). Genes: bioB (VP1113): Biotin synthase (EC 2.8.1.6); bioF (VP1114): 8-amino-7-oxononanoate synthase (EC 2.3.1.47); bioC (VP1115): Biotin synthesis protein bioC; bioD (VP1116): Dethiobiotin synthetase (EC 6.3.3.3).
- bioA. Site: CTGTCAACA-(16)-AGTTTACAT at -73 (score 7.8). Genes: bioA (VP1112): Adenosylmethionine-8-amino-7-oxononanoate aminotransferase (EC 2.6.1.62).
